Pathway figure: The HH signaling pathway in lung cancer
Paper: The Hedgehog Signaling Networks in Lung Cancer: The Mechanisms and Roles in Tumor Progression and Implications for Cancer Therapy. Yoshinori Abe, et al. Biomed Res Int. 2016;2016:7969286. PMC5220431, Figure 4
Possible Homo sapiens genes, matched automatically to the figure's text: SMO, GRPR, PRKCI, HHAT, SOX2, GLI2

Caption: The role of the HH signaling pathway in lung cancer. (a) The HH signaling pathway in SCLC. The autocrine HH signaling pathway promotes cancer cell proliferation. (b) The HH signaling pathway in adenocarcinoma. The noncanonical GLI activation pathway would maintain cancer cell proliferation. CAF maintenance would be regulated by paracrine HH signaling pathway activation. CAF-secreted HH ligands would activate the HH signaling pathway in cancer cells and CSCs. CAFs-mediated paracrine HH pathway activation in cancer cells has important roles in acquisition of metastatic properties. Moreover, CAF-mediated HH signaling pathway activation might be involved in CSC maintenance. Cancer cells harboring metastatic properties and CSCs would be also maintained by autocrine HH signaling pathway activation. In addition, SMO might activate other signaling molecules in cancer cells harboring metastatic properties. (c) The HH signaling pathway in LSCC. Cancer cells would be maintained by the noncanonical GLI2 activation pathway. PRKCI-SOX2-HH signaling pathway has important roles in CSC maintenance.
